Phosphates
Danio rerio, Comparative Toxicogenomics Database, MeSH D010710

Interactions in context:
- Phosphates inhibits the reaction [SLC34A2A protein results in increased uptake of Arsenates] (PMID 21854209)

Effects on cell and tissue processes:
- Phosphates inhibits the reaction [SLC34A2A protein results in increased arsenate ion transmembrane transport], in Oocytes (PMID 21854209)
